Organism: Homo sapiens
Category: Metabolic

Compounds and other labels in the diagram:
Amino acids; Protein

Pathway: Alteplase Drug Metabolism (SMP0127705)